Organism: Parastagonospora nodorum (strain SN15 / ATCC MYA-4574 / FGSC 10173) (Glume blotch fungus) (Phaeosphaeria nodorum)

Sub-pathway: AMP from IMP
Step 1 of 2: Adenylosuccinate synthetase, gene SNOG_15719, UniProt Q0TXG3, EC 6.3.4.4
  IMP + L-aspartate + GTP = N(6)-(1,2-dicarboxyethyl)-AMP + GDP + phosphate + 2 H(+) [RHEA:15753]
  Cofactors: Mg(2+)
  Location: Cytoplasm
  Evidence for the pathway: by sequence model

Pathway: AMP biosynthesis via de novo pathway (purine metabolism) in Parastagonospora nodorum (strain SN15 / ATCC MYA-4574 / FGSC 10173) (Glume blotch fungus) (Phaeosphaeria nodorum).
